Organism: Stenotrophomonas maltophilia (strain K279a)

Sub-pathway: L-methionine from S-methyl-5-thio-alpha-D-ribose 1-phosphate
Step 1 of 6: Methylthioribose-1-phosphate isomerase, gene mtnA (Smlt3138), UniProt B2FKI7, EC 5.3.1.23
  5-(methylsulfanyl)-alpha-D-ribose 1-phosphate = 5-(methylsulfanyl)-D-ribulose 1-phosphate [RHEA:19989]
  Evidence for the pathway: by sequence model
Step 2 of 6: Methylthioribulose-1-phosphate dehydratase, gene mtnB (Smlt2189), UniProt B2FPP4, EC 4.2.1.109
  5-(methylsulfanyl)-D-ribulose 1-phosphate = 5-methylsulfanyl-2,3-dioxopentyl phosphate + H2O [RHEA:15549]
  Cofactors: Zn(2+)
  Function: Catalyzes the dehydration of methylthioribulose-1-phosphate (MTRu-1-P) into 2,3-diketo-5-methylthiopentyl-1-phosphate (DK-MTP-1-P).
  Evidence for the pathway: by sequence model
Step 3 of 6: Enolase-phosphatase E1, gene mtnC (Smlt2187), UniProt B2FPP2, EC 3.1.3.77
  5-methylsulfanyl-2,3-dioxopentyl phosphate + H2O = 1,2-dihydroxy-5-(methylsulfanyl)pent-1-en-3-one + phosphate [RHEA:21700]
  Cofactors: Mg(2+)
  Evidence for the pathway: by sequence model
Step 4 of 6: Enolase-phosphatase E1, gene mtnC (Smlt2187), UniProt B2FPP2, EC 3.1.3.77
  5-methylsulfanyl-2,3-dioxopentyl phosphate + H2O = 1,2-dihydroxy-5-(methylsulfanyl)pent-1-en-3-one + phosphate [RHEA:21700]
  Cofactors: Mg(2+)
  Evidence for the pathway: by sequence model
Step 5 of 6: Acireductone dioxygenase, gene mtnD (Smlt2188), UniProt B2FPP3, EC 1.13.11.54, 1.13.11.53
  1,2-dihydroxy-5-(methylsulfanyl)pent-1-en-3-one + O2 = 3-(methylsulfanyl)propanoate + CO + formate + 2 H(+) [RHEA:14161]
  1,2-dihydroxy-5-(methylsulfanyl)pent-1-en-3-one + O2 = 4-methylsulfanyl-2-oxobutanoate + formate + 2 H(+) [RHEA:24504]
  Cofactors: Fe(2+), Ni(2+)
  Evidence for the pathway: by sequence model

Pathway: L-methionine biosynthesis via salvage pathway (amino-acid biosynthesis) in Stenotrophomonas maltophilia (strain K279a).
